Reaction: S-Adenosyl-L-methionine + N-Methylethanolamine phosphate <-> S-Adenosyl-L-homocysteine + Phosphodimethylethanolamine (SABIO-RK)